Bifidobacterium shunt

Source: MetaCyc pathway diagram

Identifier: P124-PWY

Processes:
1. ATP + D-glucopyranose => H+ + ADP + D-glucopyranose 6-phosphate
   catalysed by: Glk (needs or is activated by Co2+, Mn2+) (inhibited by ADP, β-D-glucose 6-phosphate); hexokinase-2 [mitochondrial outer membrane]; hexokinase; GLK; fructokinase / hexokinase; glucokinase; GlcK; Glk (needs or is activated by Mg2+, Mn2+, Co2+); hexokinase [chloroplast stroma]; hK I [membrane]; hexokinase-3 [membrane]; glucokinase (inhibited by β-D-glucose 6-phosphate, ADP); Glk (inhibited by phosphoenolpyruvate, D-glucosamine)
2. D-glucopyranose 6-phosphate <=> F6P
   catalysed by: Pgi; PHI [amyloplast] (inhibited by Zn2+ [amyloplast], Cd2+ [amyloplast], D-ribose 5-phosphate [amyloplast], D-gluconate 6-phosphate [amyloplast], D-ribulose 5-phosphate [amyloplast], Ni2+ [amyloplast], Sr2+ [amyloplast], Hg2+ [amyloplast]); FruI; Pgi (inhibited by phosphoenolpyruvate, D-gluconate 6-phosphate); glucose-6-phosphate isomerase; Pgi (inhibited by D-gluconate 6-phosphate); cytosolic glucose-6-phosphate isomerase [cytoplasm]; PgiA (inhibited by β-D-fructofuranose 1-phosphate, β-D-fructose 1,6-bisphosphate, α-D-mannopyranose 6-phosphate); SA-36; plastidic phosphoglucose isomerase [plastid]
3. phosphate + F6P => H2O + acetyl phosphate + D-erythrose 4-phosphate
   catalysed by: xylulose-5-phosphate phosphoketolase / fructose-6-phosphate phosphoketolase (fructose-6-phosphate phosphoketolase β subunit, Xfp); Xfp; phosphoketolase
4. D-erythrose 4-phosphate + F6P <=> D-glyceraldehyde 3-phosphate + D-sedoheptulose 7-phosphate
   catalysed by: TalB (inhibited by tris, L-glyceraldehyde, aldehydo-D-arabinose 5-phosphate, phosphate)
5. D-sedoheptulose 7-phosphate + D-glyceraldehyde 3-phosphate <=> D-ribose 5-phosphate + D-xylulose 5-phosphate
   catalysed by: TktA; TktA (needs or is activated by thiamine diphosphate, Mn2+, Mg2+) (inhibited by aldehydo-D-arabinose 5-phosphate, 2'-methoxythiamine pyrophosphate); TktB
6. D-ribose 5-phosphate <=> D-ribulose 5-phosphate
   catalysed by: RpiA (inhibited by AMP, aldehydo-D-arabinose 5-phosphate); RpiB (inhibited by iodoacetate); RpiA
7. D-ribulose 5-phosphate <=> D-xylulose 5-phosphate
   catalysed by: Rpe
8. D-xylulose 5-phosphate + phosphate => H2O + D-glyceraldehyde 3-phosphate + acetyl phosphate
   catalysed by: Xfp; phosphoketolase; xylulose-5-phosphate phosphoketolase / fructose-6-phosphate phosphoketolase (fructose-6-phosphate phosphoketolase β subunit, Xfp)
9. D-glyceraldehyde 3-phosphate + NAD+ + phosphate <=> H+ + NADH + 13-DPG
   catalysed by: glyceraldehyde 3-phosphate dehydrogenase (inhibited by Cu2+, iodoacetamide, Hg2+, p-chloromercuribenzoate); NAD-dependent glyceraldehyde-3-phosphate dehydrogenase [chloroplast]; GapA; GAPDH; GapA (needs or is activated by arsenate) (inhibited by iodoacetate); GapC (inhibited by ATP, cyclic-AMP, ADP, phosphoenolpyruvate, AMP, NADH, β-D-fructose 1,6-bisphosphate); glyceraldehyde-3-phosphate dehydrogenase; glyceraldehyde 3-phosphate dehydrogenase; Gap (inhibited by arsenate, L-glyceraldehyde 3-phosphate, D-glyceraldehyde 3-phosphate); Gap; testis-specific glyceraldehyde-3-phosphate dehydrogenase; GAPDH (inhibited by NADH, 2,3-diphospho-D-glycerate)
10. 13-DPG + ADP <=> ATP + 3-phospho-D-glycerate
   catalysed by: Pgk; phosphoglycerate kinase; plastidic 3-phosphoglycerate kinase [chloroplast] (inhibited by ATP [chloroplast]); PRP 2; phosphoglycerate kinase 2; cytosolic 3-phosphoglycerate kinase (inhibited by ATP)
11. 3-phospho-D-glycerate <=> 2-phospho-D-glycerate
   catalysed by: Pgm (needs or is activated by Mg2+, Co2+, Mn2+); 2,3-bisphosphoglycerate-independent phosphoglycerate mutase 1; PgmI; cytoplasmic 2,3-bisphosphoglycerate-independent phosphoglycerate mutase; phosphoglycerate mutase; 2,3-bisphosphoglycerate-independent phosphoglycerate mutase 2; iPGM (needs or is activated by Mg2+); GpmM; cytosolic cofactor-independent phosphoglycerate mutase; plastidic cofactor-independent phosphoglycerate mutase [plastid]
12. 2-phospho-D-glycerate <=> phosphoenolpyruvate + H2O
   catalysed by: Eno; Eno (needs or is activated by Mg2+, Mn2+) (inhibited by D-threo-isocitrate, citrate); plastidic enolase [chloroplast] (needs or is activated by Mg2+ [chloroplast]) (inhibited by diphosphate [chloroplast], fluoride [chloroplast], Ca2+ [chloroplast], 2-phosphoglycolate [chloroplast], Ni2+ [chloroplast]); Eno (needs or is activated by Mg2+) (inhibited by acidulated phosphate fluoride, fluoride); Eno (needs or is activated by Mg2+) (inhibited by phosphate, fluoride); MSE; Hev b9; enolase; cytosolic enolase (needs or is activated by Mg2+) (inhibited by fluoride, Ca2+, diphosphate, Ni2+, 2-phosphoglycolate); NSE; MBP-1; Eno (needs or is activated by Mg2+) (inhibited by fluoride); LOS2 [cytoplasm]
13. H+ + phosphoenolpyruvate + ADP <=> pyruvate + ATP
   catalysed by: Pyk; pyruvate kinase R/L; plastidic pyruvate kinase (needs or is activated by trp [leucoplast], GDP [leucoplast], AMP [leucoplast], 3-phospho-D-glycerate [leucoplast], GMP [leucoplast], CMP [leucoplast], asp [leucoplast], phosphate [leucoplast], K+ [leucoplast], Mg2+ [leucoplast], UDP [leucoplast]) (inhibited by ATP [leucoplast], citrate [leucoplast], Ni2+ [leucoplast], Ca2+ [leucoplast], oxalate [leucoplast], fumarate [leucoplast]); Pyk (needs or is activated by Mg2+, β-D-fructose 1,6-bisphosphate); PykF (needs or is activated by β-D-fructose 1,6-bisphosphate, Ca2+, Mg2+, K+) (inhibited by GTP, Ca2+, ATP, succinyl-CoA); PykF (needs or is activated by Mg2+, ammonium, Mn2+, β-D-fructose 1,6-bisphosphate, K+) (inhibited by phosphate); cytosolic pyruvate kinase (needs or is activated by asp, Mg2+, K+) (inhibited by oxalate, quercetin, glu, rutin); PykA (needs or is activated by D-glucose 6-phosphate, D-ribose 5-phosphate, Mg2+, K+, AMP) (inhibited by phosphate); plastidic pyruvate kinase (pyruvate kinase α subunit, pyruvate kinase β subunit) (needs or is activated by Mg2+ [plastid], K+ [plastid], D-gluconate 6-phosphate [plastid]) (inhibited by oxalate [plastid], citrate [plastid], 2-oxoglutarate [plastid]); cytosolic pyruvate kinase (needs or is activated by Mg2+, K+) (inhibited by β-D-fructose 1,6-bisphosphate, glu, ATP); pyruvate kinase; CTHBP; pyruvate kinase (needs or is activated by cyclic-AMP, β-D-fructose 1,6-bisphosphate, glucose-1,6-bisphosphate, Mn2+, Mg2+) (inhibited by Ca2+, ADP, ala, ATP); Pyk (needs or is activated by Co2+, Mg2+, phosphoenolpyruvate, Mn2+)
14. NADH + pyruvate + H+ <=> NAD+ + (S)-lactate
   catalysed by: Ldh (needs or is activated by β-D-fructose 1,6-bisphosphate) (inhibited by oxamate); Ldh (needs or is activated by β-D-fructose 1,6-bisphosphate) (inhibited by Co2+, Zn2+, Cd2+, Mn2+); Ldh (needs or is activated by NAD+, β-D-fructose 1,6-bisphosphate) (inhibited by ADP, ATP, DHAP, D-gluconate 6-phosphate); L-lactate dehydrogenase (needs or is activated by 3-phospho-D-glycerate, glycerol 2-phosphate) (inhibited by ADP, oxalate, GTP, UTP, ATP, NAD+, phosphoenolpyruvate); lactate dehydrogenase / imidazole-lactate dehydrogenase; L-lactate dehydrogenase (needs or is activated by β-D-fructose 1,6-bisphosphate); Ldh
15. ADP + acetyl phosphate <=> acetate + ATP
   catalysed by: acetate kinase; AckA; PurT; Ack (needs or is activated by Mg2+) (inhibited by phenylglyoxal, diethylpyrocarbonate); AckA (needs or is activated by Mg2+) (inhibited by p-chloromercuribenzoate); AckA (needs or is activated by Mn2+) (inhibited by p-hydroxymercuribenzoate, Hg2+); 129982 [chloroplast]; acetate kinase (needs or is activated by Mg2+); EutP; EutQ
